# yfbK

Organism: Escherichia coli K-12 MG1655
Source: RegulonDB 14.5
Location: 2383995-2385722, reverse strand
Promoter sequences: the transcription start is the capital letter

Genes in order:
1. yfbK (b2270): IPR002035/DUF3520 domain-containing protein YfbK

Transcription units:
- yfbK; repressed by Nac. Weak evidence.
